# benzylmalonyl-CoA:oxygen oxidoreductase (decarboxylating)
KEGG reaction R12966

[Equation]
Benzylmalonyl-CoA + Oxygen <=> (E)-Cinnamoyl-CoA + CO2 + Hydrogen peroxide

[Compounds]
* Oxygen (C00007, O2)
* CO2 (C00011, CO2)
* Hydrogen peroxide (C00027, H2O2)
* (E)-Cinnamoyl-CoA (C16256, C30H42N7O17P3S)
* Benzylmalonyl-CoA (C22487, C31H44N7O19P3S)

[Enzymes]
* benzylmalonyl-CoA dehydrogenase (EC 1.3.3.17)
